An enzyme

[Reaction]
- 2'-(5-triphosphoribosyl)-3'-dephospho-CoA + malonate decarboxylase apo-[acyl-carrier protein] = malonate decarboxylase holo-[acyl-carrier protein] + diphosphate

[Reactions in KEGG]
- 2'-(5-Triphosphoribosyl)-3'-dephospho-CoA + Apo-[acyl-carrier protein] <=> Acyl-carrier protein + Diphosphate (R10706)

[Substrates]
- 2'-(5-triphosphoribosyl)-3'-dephospho-CoA; malonate decarboxylase apo-[acyl-carrier protein]

[Products]
- malonate decarboxylase holo-[acyl-carrier protein]; diphosphate

This enzyme is malonate decarboxylase holo-[acyl-carrier protein] synthase.
EC 2.7.7.66
Class: Transferases > Transferring phosphorus-containing groups > Nucleotidyltransferases
Systematic name: 2'-(5-triphosphoribosyl)-3'-dephospho-CoA:apo-malonate-decarboxylase 2'-(5-phosphoribosyl)-3'-dephospho-CoA-transferase
Also called: holo ACP synthase (ambiguous); 2'-(5''-triphosphoribosyl)-3'-dephospho-CoA:apo ACP 2'-(5''-triphosphoribosyl)-3'-dephospho-CoA transferase; MdcG; 2'-(5''-triphosphoribosyl)-3'-dephospho-CoA:apo-malonate-decarboxylase adenylyltransferase; holo-malonate-decarboxylase synthase (incorrect)

[Comment]
- The delta subunit of malonate decarboxylase serves as an an acyl-carrier protein (ACP) and contains the cofactor 2-(5-triphosphoribosyl)-3-dephospho-CoA. Two reactions are involved in the production of the holo-ACP form of this enzyme. The first reaction is catalysed by EC 2.4.2.52, triphosphoribosyl-dephospho-CoA synthase. The resulting cofactor is then attached to the ACP subunit via a phosphodiester linkage to a serine residue, thus forming the holo form of the enzyme, in a manner analogous to that of EC 2.7.7.61, citrate lyase holo-[acyl-carrier protein] synthase.

[Orthologs]
- phosphoribosyl-dephospho-CoA transferase (mdcG, K13934)

[History]
- EC 2.7.7.66 created 2008

[References]
- Hoenke S et al. Biosynthesis of triphosphoribosyl-dephospho-coenzyme A, the precursor of the prosthetic group of malonate decarboxylase. Biochemistry 39:13223-32 (2000) PMID:11052675
- Hoenke S et al. Identification of the active site of phosphoribosyl-dephospho-coenzyme A transferase and relationship of the enzyme to an ancient class of nucleotidyltransferases. Biochemistry 39:13233-40 (2000) PMID:11052676
